RAPTA-T
Homo sapiens, Comparative Toxicogenomics Database, MeSH C534678

RAPTA-T results in decreased activity of protein:
- PARP1 (PMID 21370912)

Interactions in context:
- RAPTA-T inhibits the reaction [Zinc binds to PARP1 protein] (PMID 21370912)
- RAPTA-T promotes the reaction [Ruthenium binds to PARP1 protein] (PMID 21370912)
